ATP synthase

Organism: Solanum lycopersicum

Subunits
ATP synthase subunit alpha, chloroplastic (atpA, UniProt Q2MIB5), EC 3.6.3.14. Produces ATP from ADP in the presence of a proton gradient across the membrane. The alpha chain is a regulatory subunit.
ATP synthase subunit beta, chloroplastic (atpB, UniProt Q2MI93), EC 3.6.3.14. Produces ATP from ADP in the presence of a proton gradient across the membrane. The catalytic sites are hosted primarily by the beta subunits.
ATP synthase subunit a, chloroplastic (atpI, UniProt Q2MIB2). Key component of the proton channel; it plays a direct role in the translocation of protons across the membrane.
ATP synthase subunit c, chloroplastic (atpH, UniProt Q2MIB3). F(1)F(0) ATP synthase produces ATP from ADP in the presence of a proton or sodium gradient. F-type ATPases consist of two structural domains, F(1) containing the extramembraneous catalytic core and F(0) containing the membrane proton channel, linked together by a central stalk and a peripheral stalk. During catalysis, ATP synthesis in the catalytic domain of F(1) is coupled via a rotary mechanism of the central stalk subunits to proton translocation.
ATP synthase epsilon chain, chloroplastic (atpE, UniProt Q2MI94). Produces ATP from ADP in the presence of a proton gradient across the membrane.
ATP synthase subunit b, chloroplastic (atpF, UniProt Q2MIB4). F(1)F(0) ATP synthase produces ATP from ADP in the presence of a proton or sodium gradient. F-type ATPases consist of two structural domains, F(1) containing the extramembraneous catalytic core and F(0) containing the membrane proton channel, linked together by a central stalk and a peripheral stalk. During catalysis, ATP synthesis in the catalytic domain of F(1) is coupled via a rotary mechanism of the central stalk subunits to proton translocation.

Reactions catalysed
Phosphate + Adenosine 3',5'-diphosphate => Adenosine triphosphate